Organism: Homo sapiens

Complexes listed under this subunit:
- [this subunit] x2 [PDB; PDB:6cvo, PDB:4ndf, PDB:6cvr, PDB:6cvq, PDB:6cvp, PDB:6cvt, PDB:4ndh, PDB:4ndi]

Subunit: APTX